MNXR194134: reaction in the MetaNetX namespace

Reaction: UDP + zolarsartan O-beta-D-glucuronoside = UDP-alpha-D-glucuronate + zolasartan
Mass and charge balanced.
Compounds:
- UDP (MNXM1102128; chebi:58223), C9H11N2O12P2, charge -3, SMILES O=C1C=CN([C@@H]2O[C@H](COP(=O)([O-])OP(=O)([O-])[O-])[C@@H](O)[C@H]2O)C(=O)N1
- zolarsartan O-beta-D-glucuronoside (MNXM1114765; chebi:149526), C30H26BrClN6O9, charge -2, SMILES CCCCC1=NC(Cl)=C(C(=O)O[C@@H]2O[C@H](C(=O)[O-])[C@@H](O)[C@H](O)[C@H]2O)N1CC1=CC=C2OC(C3=CC=CC=C3C3=NN=N[N-]3)=C(Br)C2=C1
- UDP-alpha-D-glucuronate (MNXM1104890; chebi:58052), C15H19N2O18P2, charge -3, SMILES O=C1C=CN([C@@H]2O[C@H](COP(=O)([O-])OP(=O)([O-])O[C@H]3O[C@H](C(=O)[O-])[C@@H](O)[C@H](O)[C@H]3O)[C@@H](O)[C@H]2O)C(=O)N1
- zolasartan (MNXM1114764; chebi:149524), C24H18BrClN6O3, charge -2, SMILES CCCCC1=NC(Cl)=C(C(=O)[O-])N1CC1=CC=C2OC(C3=CC=CC=C3C3=NN=N[N-]3)=C(Br)C2=C1

The same reaction in each source database:
- Rhea 63732: zolasartan + UDP-alpha-D-glucuronate = zolarsartan O-beta-D-glucuronoside + UDP
